DNAJB2 (DnaJ (Hsp40) homolog, subfamily B, member 2)
Signalling relations curated in SPIKE. Organism: Homo sapiens.

Interacts with: SMAD4 (IP) [PMID 15231748, 16189514]; UBQLN1 [PMID 17082820]